OR4C6 (olfactory receptor, family 4, subfamily C, member 6)
Signalling relations curated in SPIKE. Organism: Homo sapiens.

Member of: Olfactory receptors-F4 (family)